GcvA - Shewanellaceae
Shewanellaceae, RegPrecise 3

Biological process: Glycine metabolism
Effector: Glycine
Regulator family: LysR
Regulator type: Transcription factor
Regulation mode: activator (repressor)
Genomes: Shewanella sp MR-4 (11 genes); Shewanella sp MR-7 (11 genes); Shewanella sp ANA-3 (11 genes); Shewanella oneidensis MR-1 (11 genes); Shewanella piezotolerans WP3 (12 genes); Shewanella denitrificans OS217 (8 genes); Shewanella frigidimarina NCIMB 400 (9 genes); Shewanella putrefaciens CN-32 (11 genes); Shewanella loihica PV-4 (8 genes); Shewanella baltica OS155 (11 genes); Shewanella amazonensis SB2B (10 genes); Shewanella sp W3-18-1 (11 genes); Shewanella woodyi ATCC 51908 (10 genes); Shewanella pealeana ATCC 700345 (12 genes); Shewanella sediminis HAW-EB3 (10 genes); Shewanella halifaxensis HAW-EB4 (12 genes)
Most common sites: ATTAGAAAAACTAAT, ATTAGTATAACTAAT, ATGAGAAAATCTAAT, ATTAGTTTTTATAAT, ATCAAAAAAACTAAT, TTTAAATAATCTCAT

Regulated gene orthologs, most conserved first:
- sdaA (L-serine dehydratase 1 (EC 4.3.1.17)): 16 of 16 genomes (Shewmr4_1725, Shewmr7_1804, Shewana3_2295, SO_2248, swp_1748, Sden_1946, Sfri_2402, Sputcn32_2171, Shew_1625, Sbal_2417, Sama_1325, Sputw3181_1837, Swoo_1806, Spea_1538, Ssed_2838, Shal_1608)
- gcvT (Aminomethyltransferase (glycine cleavage system T protein) (EC 2.1.2.10)): 16 of 16 genomes (Shewmr4_3331, Shewmr7_0622, Shewana3_3501, SO_0779, swp_0913, Sden_0833, Sfri_3151, Sputcn32_3211, Shew_3064, Sbal_0617, Sama_2721, Sputw3181_0730, Swoo_3969, Spea_3303, Ssed_3675, Shal_3375)
- gcvH (Glycine cleavage system H protein): 16 of 16 genomes (Shewmr4_3330, Shewmr7_0623, Shewana3_3500, SO_0780, swp_0914, Sden_0834, Sfri_3150, Sputcn32_3210, Shew_3063, Sbal_0618, Sama_2720, Sputw3181_0731, Swoo_3968, Spea_3302, Ssed_3674, Shal_3374)
- gcvP (Glycine dehydrogenase [decarboxylating] (glycine cleavage system P protein) (EC 1.4.4.2)): 16 of 16 genomes (Shewmr4_3329, Shewmr7_0624, Shewana3_3499, SO_0781, swp_0915, Sden_0835, Sfri_3149, Sputcn32_3209, Shew_3062, Sbal_0619, Sama_2719, Sputw3181_0732, Swoo_3967, Spea_3301, Ssed_3673, Shal_3373)
- gcvA (Glycine cleavage system transcriptional activator GcvA): 16 of 16 genomes (Shewmr4_2724, Shewmr7_2795, Shewana3_2894, SO_1533, swp_3612, Sden_2565, Sfri_2783, Sputcn32_1282, Shew_2764, Sbal_1364, Sama_2429, Sputw3181_2824, Swoo_3471, Spea_2984, Ssed_3322, Shal_3073)
- SO3342 (putative membrane protein): 15 of 16 genomes (Shewmr4_1203, Shewmr7_1274, Shewana3_1204, SO_3342, swp_1289, Sfri_0596, Sputcn32_2677, Shew_1154, Sbal_3015, Sama_2463, Sputw3181_1334, Swoo_1346, Spea_1141, Ssed_1246, Shal_1186)
- kbl (2-amino-3-ketobutyrate coenzyme A ligase (EC 2.3.1.29)): 15 of 16 genomes (Shewmr4_3900, Shewmr7_3992, Shewana3_4104, SO_4674, swp_5067, Sden_3615, Sfri_3938, Sputcn32_3901, Sbal_0058, Sama_0098, Sputw3181_0050, Swoo_0065, Spea_0107, Ssed_0101, Shal_4215)
- tdh (L-threonine 3-dehydrogenase (EC 1.1.1.103)): 15 of 16 genomes (Shewmr4_3901, Shewmr7_3993, Shewana3_4105, SO_4673, swp_5068, Sden_3616, Sfri_3939, Sputcn32_3902, Sbal_0057, Sama_0097, Sputw3181_0049, Swoo_0064, Spea_0106, Ssed_0100, Shal_4216)
- SO2753 (Prolyl endopeptidase (EC 3.4.21.26)): 14 of 16 genomes (Shewmr4_2373, Shewmr7_2445, Shewana3_2536, SO_2753, swp_1825, Sputcn32_1602, Shew_1522, Sbal_1741, Sama_2091, Sputw3181_2420, Swoo_2736, Spea_2569, Ssed_1852, Shal_1686)
- SO1534 (Predicted hydrolase of the alpha/beta-hydrolase fold): 14 of 16 genomes (Shewmr4_2723, Shewmr7_2794, Shewana3_2893, SO_1534, swp_3611, Sfri_2782, Sputcn32_1283, Sbal_1365, Sama_2428, Sputw3181_2823, Swoo_3470, Spea_2983, Ssed_3321, Shal_3072)
- SO3987 (hypothetical protein): 7 of 16 genomes (Shewmr4_0652, Shewmr7_3370, Shewana3_0651, SO_3987, Sputcn32_0679, Sbal_0787, Sputw3181_3492)
- sdaC (Serine transporter): 3 of 16 genomes (swp_4263, Spea_0771, Shal_0823)
- sdaA2 (L-serine dehydratase (EC 4.3.1.17)): 3 of 16 genomes (swp_4262, Spea_0772, Shal_0824)
